Pathway: protoporphyrin-IX biosynthesis
Organism: Metallosphaera sedula (strain ATCC 51363 / DSM 5348 / JCM 9185 / NBRC 15509 / TH2)

Class: Porphyrin-containing compound metabolism

Sub-pathway: 5-aminolevulinate from L-glutamyl-tRNA(Glu)
Step 1 of 2: Glutamyl-tRNA reductase, gene hemA (Msed_0214), UniProt A4YD89, EC 1.2.1.70
  (S)-4-amino-5-oxopentanoate + tRNA(Glu) + NADP(+) = L-glutamyl-tRNA(Glu) + NADPH + H(+) [RHEA:12344]
  Function: Catalyzes the NADPH-dependent reduction of glutamyl-tRNA(Glu) to glutamate 1-semialdehyde (GSA).
  Evidence for the pathway: by sequence model
Step 2 of 2: Glutamate-1-semialdehyde 2,1-aminomutase, gene hemL (Msed_0216), UniProt A4YD91, EC 5.4.3.8
  (S)-4-amino-5-oxopentanoate = 5-aminolevulinate [RHEA:14265]
  Cofactors: pyridoxal 5'-phosphate
  Location: Cytoplasm
  Evidence for the pathway: by sequence model

Sub-pathway: coproporphyrinogen-III from 5-aminolevulinate
Step 2 of 4: Probable porphobilinogen deaminase, gene hemC (Msed_0217), UniProt A4YD92, EC 2.5.1.61
  4 porphobilinogen + H2O = hydroxymethylbilane + 4 NH4(+) [RHEA:13185]
  Cofactors: dipyrromethane
  Function: Tetrapolymerization of the monopyrrole PBG into the hydroxymethylbilane pre-uroporphyrinogen in several discrete steps.
  Evidence for the pathway: by sequence model
